A lipid-related gene of Rattus norvegicus (LIPID MAPS Proteome Database).

EC Number: 3.1.1.23
Summary: serine hydrolase that converts monoglycerides to fatty acid and glycerol; may play a role in retrograde signaling at central synapses and other forms of short-range neuronal communication [RGD, Feb 2006]
Catalytic Activity: Hydrolyzes glycerol monoesters of long-chain fatty acids.
Function: Converts monoacylglycerides to free fatty acids and glycerol. Hydrolyzes the endocannabinoid 2-arachidonoylglycerol, and thereby contributes to the regulation of endocannabinoid signaling, nociperception and perception of pain. Regulates the levels of fatty acids that serve as signaling molecules and promote cancer cell migration, invasion and tumor growth (By similarity)
Pathway: Glycerolipid metabolism; triacylglycerol degradation.
Similarity: Belongs to the AB hydrolase superfamily. Monoacylglycerol lipase family
Subunit: Homodimer
Tissue Specificity: Ubiquitous. Highly expressed in adipose tissue, adrenal gland, ovary, heart, spleen, lung, skeletal muscle, kidney and testis. Highly expressed throughout the brain
KEGG pathways: Acylglycerol degradation; Glycerolipid metabolism; Metabolic pathways; Retrograde endocannabinoid signaling
Reactome pathways: Acyl chain remodeling of DAG and TAG; Arachidonate production from DAG; Effects of PIP2 hydrolysis; G alpha (q) signalling events; Gastrin-CREB signalling pathway via PKC and MAPK; Glycerophospholipid biosynthesis; GPCR downstream signaling; Hemostasis; Hormone-sensitive lipase (HSL)-mediated triacylglycerol hydrolysis; Lipid digestion, mobilization, and transport; Metabolism; Metabolism of lipids and lipoproteins; Phospholipid metabolism; Platelet activation, signaling and aggregation; Signaling by GPCR; Signal Transduction
GO function: acylglycerol lipase activity (ISS); hydrolase activity (IDA); lipid binding (IMP)
GO process: acylglycerol catabolic process (ISS); arachidonic acid metabolic process (ISS); fatty acid biosynthetic process (IEA); long term synaptic depression (IEA); regulation of endocannabinoid signaling pathway (IEA); regulation of inflammatory response (ISS); regulation of sensory perception of pain (ISS); regulation of signal transduction (ISS); triglyceride catabolic process (IEA)
GO component: lipid particle (TAS); synapse (IDA)
Domains: Alpha/Beta hydrolase fold; Alpha/beta hydrolase fold-1; Lysophospholipase_put

This is Mgll, monoglyceride lipase (Rattus norvegicus).